# HABP4 (hyaluronan binding protein 4)

Organism: Homo sapiens
Source: CollecTRI2
Regulator class: candidate transcription cofactor
Content: signed links from curated resources and from text mining of abstracts (ExTRI2); counts in brackets are statements of an increase or a decrease

Activated targets (7):
- ACAN (aggrecan): ExTRI2; PMID 30149233
- BAX (BCL2 associated X, apoptosis regulator): ExTRI2 (2 up, 0 down); PMID 35522841
- CASP3 (caspase 3): ExTRI2 (2 up, 0 down); PMID 35522841
- CASP7 (caspase 7): ExTRI2 (2 up, 0 down); PMID 35522841
- PARP1 (poly(ADP-ribose) polymerase 1): ExTRI2 (2 up, 0 down); PMID 35522841
- SOCS2 (suppressor of cytokine signaling 2): ExTRI2 (2 up, 0 down); PMID 35522841
- TP53 (tumor protein p53): ExTRI2 (2 up, 0 down); PMID 35522841

Repressed targets (8):
- BCL2 (BCL2 apoptosis regulator): ExTRI2; PMID 35522841
- BCL2L11 (BCL2 like 11): ExTRI2 (1 up, 1 down); PMID 35522841
- CCND1 (cyclin D1): ExTRI2; PMID 33245729
- CDK4 (cyclin dependent kinase 4): ExTRI2; PMID 33245729
- IL1B (interleukin 1 beta): ExTRI2; PMID 30149233
- IL6 (interleukin 6): ExTRI2; PMID 30149233
- MMP13 (matrix metallopeptidase 13): ExTRI2; PMID 30149233
- PCNA (proliferating cell nuclear antigen): ExTRI2; PMID 33245729
